Pathway figure: Glycolysis and its ancillary pathways in WB muscle
Paper: Skeletal muscle metabolic characteristics and fresh meat quality defects associated with wooden breast. Linnea A. Rimmer, et al. Front Physiol. 2024;15(NA). PMC11557563, F2
Text mining of the figure suggests these Homo sapiens genes: PHGDH, LDHA, LDHB

Caption: Overview of glycolysis and its ancillary pathways in WB muscle. Schematic of enzymatic and intermediate changes in glycolysis, the pentose phosphate pathway, hexosamine biosynthetic pathway, and serine biosynthesis pathway observed in WB muscle. Red text indicates a decrease in gene expression and/or protein abundance of the enzyme or intermediate. Green text indicates an increase in gene expression and/or protein abundance of the enzyme or intermediate. Black text was not evaluated or no changes were reported. Abbreviations: G6PDH, glucose-6-phosphate dehydrogenase; 6PGL, 6-phosphogluconolactonase; 6PGD, 6-phosphogluconate dehydrogenase; GFAT, glutamine fructose-6-phosphate aminotransferase; PHGDH, phosphoglycerate dehydrogenase; LDHα, lactate dehydrogenase alpha; LDHβ lactate dehydrogenase beta. Created in BioRender
